G alpha (i) signalling events

Organism: Homo sapiens
Source: Reactome R-HSA-418594

The classical signalling mechanism for G alpha (i) is inhibition of the cAMP dependent pathway through inhibition of adenylate cyclase (Dessauer C W et al. 2002). Decreased production of cAMP from ATP results in decreased activity of cAMP-dependent protein kinases. Other functions of G alpha (i) includes activation of the protein tyrosine kinase c-Src (Ma Y C et al. 2000). Regulator of G-protein Signalling (RGS) proteins can regulate the activity of G alpha (i) (Soundararajan et al. 2008).
Evidence (PubMed): 9278091, 3113327, 11007482, 18434541, 12058044

Parent pathway: GPCR downstream signalling
Child pathways:
- Opioid Signalling

Steps, following the curated links (steps without a link are placed after those that make their inputs):

Step 1. Liganded Gi-activating GPCRs bind inactive heterotrimeric G-protein Gi
Equation: Ligand:GPCR complexes that activate Gi + Heterotrimeric G-protein Gi (inactive) → Ligand:GPCR complexes that activate Gi:Heterotrimeric G-protein Gi (inactive)
Takes place in: plasma membrane
Many unrelated GPCRs couple with the Gi G-protein subtype. The G-alpha (i) subunit inhibits the production of cAMP from ATP. In turn, this results in decreased activity of cAMP-dependent protein kinase. There are 8 types of G-alpha (i) known to date:G(i)1, G(i)2, G(i)3, G(i)o, G(i)z, G(i)gust (gustducin) and two G(i)t (retinal transducin) (Downes GB and Gautam N, 1999). Once GDP is exchanged for GTP on the alpha subunit, it dissociates from the G-beta-gamma subunit.
Where:
  Ligand:GPCR complexes that activate Gi = any of C3AR1:C3a, AGTR2:AGT(25-32), APLNR:Apelin peptides, Bradykinin receptor:Bradykinin, C5AR1:C5a, GPER1:ESTG, Neuropeptides B/W receptor:neuropeptides B/W, Nociceptin receptor:Nociceptin, Opioid receptor:opioid ligand, CCR1,2,8:CCL16, CCR3,4,5:CCL5(24-91), CCR10:CCL27,28, CCR6:CCL20, CCR7:CCL19,21, CCR9:CCL25, CXCR1:CXCR1 ligands, CXCR2:CXCR2 ligands, CXCR3:CXCR3 ligands, CXCR4,7:CXCL12, CXCR5:CXCL13, CXCR6:CXCL16, Somatostatin receptor:somatostatin, HTR1B,D,E,F,HTR5A:5HT, HRH4:Hist, DRD3,4:DA, ADRA2A,B,C:ADR,NAd, CHRM2,CHRM4:AcCho, P2RY4:UTP, P2RY12:ADP, P2RY13:ADP, P2RY14:UDP-Glc, ADORA1,3:Ade-Rib, CNRs:Cannabinoids, CASR:Ca2+, GALR1-3:GAL, GPR17:Cysteinyl leukotrienes, PTGDR2:PGD2, LPAR1,2,3,5:LPA, Melatonin receptors:melatonin, NPY peptides:NPY receptors, OXER1:5-oxoETE, PTGER3:PGE2, S1PR2-5:S1P, FPR2:FPR2 ligands, FPR1:FMLP, FPR3:FPR3 ligands, RXFP3:Relaxin-3, RXFP4:RXFP4 ligands, GPR18:NAGLY, MCHR1,MCHR2:PMCH(147-165), NMUR2:NMS, NMUR1,NMUR2:NMU, Group II and III metabotropic gutamate receptors:Glu, TAS2Rs:Bitter-tasting compounds, SUCNR1:SUCCA, OXGR1:2OG, HCAR1:LACT, HCAR2:HCAR2 ligands, HCAR3:HCAR3 ligands, CX3CR1:CX3CL1, CCL13:CCL2,CCR3, CCR8:CCL1, CCL4,(CCL4L):CCR5,CCR1, GPR183:7alpha,25-dihydroxycholesterol, GPR37:PSAP fragments, GPR37L1:Prosaposin fragments, GPR31:12(S)-HETE, GABBR1:GABBR2:GABA, TAS1R1:TAS1R3:L-Glu, TAS1R2:TAS1R3:Sweet taste compounds
  C3AR1:C3a = complex of C3AR1, C3(672-748)
  AGTR2:AGT(25-32) = complex of AGTR2, AGT(25-32)
  APLNR:Apelin peptides = complex of Apelin peptides, APLNR
  Apelin peptides = any of APLN(65-77), APLN(50-77), APLN(47-77), APLN(42-77)
  Bradykinin receptor:Bradykinin = complex of BDKRB1,BDKRB2, KNG1(381-389)
  BDKRB1,BDKRB2 = any of BDKRB1, BDKRB2
  C5AR1:C5a = complex of C5(678-751), C5AR1
  GPER1:ESTG = complex of GPER1, ESTG
  ESTG = estrogen
  Neuropeptides B/W receptor:neuropeptides B/W = complex of Neuropeptides B/W, Neuropeptides B/W receptors
  Neuropeptides B/W = any of NPB(25-48), NPB(25-53), NPW(33-55), NPW(33-62)
  Neuropeptides B/W receptors = any of NPBWR1, NPBWR2
  Nociceptin receptor:Nociceptin = complex of OPRL1, PNOC(130-146)
  Opioid receptor:opioid ligand = complex of Opioid ligands, Opioid receptors
  Opioid ligands = any of POMC(237-267), POMC(237-241), Dynorphins, PENK(230-234), PENK(210-214), PENK(136-140), PENK(107-111), PENK(100-104)
  Dynorphins = any of PDYN(207-238), PDYN(207-223), PDYN(226-238), PDYN(175-184), PDYN(175-183)
  Opioid receptors = any of OPRD1, OPRM1, OPRK1
  CCR1,2,8:CCL16 = complex of CCR1,2,8, CCL16
  CCR1,2,8 = any of CCR1, CCR8, CCR2
  CCR3,4,5:CCL5(24-91) = complex of CCL5(24-91), CCR3,4,5
  CCR3,4,5 = any of CCR3, CCR4, CCR5
  CCR10:CCL27,28 = complex of CCR10, CCL27,28
  CCL27,28 = any of CCL27, CCL28
  CCR6:CCL20 = complex of CCL20(27-96), CCR6
  CCR7:CCL19,21 = complex of CCL19,21, CCR7
  CCL19,21 = any of CCL19, CCL21
  CCR9:CCL25 = complex of CCL25, CCR9
  CXCR1:CXCR1 ligands = complex of CXCR1 ligands, CXCR1
  CXCR1 ligands = any of CXCL6(38-114), IL8 (CXCL8)
  CXCR2:CXCR2 ligands = complex of CXCR2, CXCR2 ligands
  CXCR2 ligands = any of CXCL6(38-114), CXCL1(35-107), CXCL2(35-107), CXCL3(35-107), CXCL4 homotetramer, CXCL5(37-114), PPBP(35-128), IL8 (CXCL8)
  CXCL4 homotetramer = complex of 4 PF4(48-101)
  CXCR3:CXCR3 ligands = complex of CXCR3, CXCR3 ligands
  CXCR3 ligands = any of CXCL9, CXCL10(22-98), CXCL11
  CXCR4,7:CXCL12 = complex of CXCR4,7, CXCL12(22-93)
  CXCR4,7 = any of CXCR7 (ACKR3), CXCR4
  CXCR5:CXCL13 = complex of CXCR5, CXCL13
  CXCR6:CXCL16 = complex of CXCR6, CXCL16
  Somatostatin receptor:somatostatin = complex of Somatostatin, cortistatin, Somatostatin receptors
  Somatostatin, cortistatin = any of Somatostatin, CORT(89-105)
  Somatostatin = any of SST(103-116), SST(89-116)
  Somatostatin receptors = any of SSTR1, SSTR2, SSTR3, SSTR4, SSTR5
  HTR1B,D,E,F,HTR5A:5HT = complex of HTR1B,D,E,F,HTR5A, 5HT
  HTR1B,D,E,F,HTR5A = any of HTR1B, HTR1D, HTR1E, HTR1F, HTR5A
  5HT = serotonin(1+)
  HRH4:Hist = complex of HRH4, Hist
  Hist = histaminium
  DRD3,4:DA = complex of DRD3,4, DA
  DRD3,4 = any of DRD3, DRD4
  DA = dopaminium(1+)
  ADRA2A,B,C:ADR,NAd = complex of ADR, NAd, ADRA2A,B,C
  ADR, NAd = any of ADR, NAd
  ADR = (R)-adrenaline(1+)
  NAd = (R)-noradrenaline(1+)
  ADRA2A,B,C = any of ADRA2A, ADRA2B, ADRA2C
  CHRM2,CHRM4:AcCho = complex of CHRM2,CHRM4, AcCho
  CHRM2,CHRM4 = any of CHRM2, CHRM4
  AcCho = acetylcholine
  P2RY4:UTP = complex of UTP, P2RY4
  P2RY12:ADP = complex of ADP, P2Y purinoceptor 12 (P2RY12)
  P2RY13:ADP = complex of P2Y purinoceptor 13 (P2RY13), ADP
  P2RY14:UDP-Glc = complex of P2Y purinoceptor 14 (P2RY14), UDP-Glc
  UDP-Glc = UDP-alpha-D-glucose(2-)
  ADORA1,3:Ade-Rib = complex of ADORA1,3, Ade-Rib
  ADORA1,3 = any of ADORA3, ADORA1
  Ade-Rib = adenosine
  CNRs:Cannabinoids = complex of Cannabinoids, CNRs
  Cannabinoids = any of AEA, 2AG
  AEA = anandamide
  2AG = 2-arachidonoylglycerol
  CNRs = any of CNR1, CNR2, GPR55
  CASR:Ca2+ = complex of Ca2+, CASR
  GALR1-3:GAL = complex of GALR1-3, GAL
  GALR1-3 = any of GALR1, GALR2, GALR3
  GPR17:Cysteinyl leukotrienes = complex of GPR17, LTC4,LTD4,LTE4
  LTC4,LTD4,LTE4 = any of LTC4, LTD4, LTE4
  LTC4 = leukotriene C4(2-)
  LTD4 = leukotriene D4(1-)
  LTE4 = leukotriene E4(1-)
  PTGDR2:PGD2 = complex of PGD2, PTGDR2
  PGD2 = prostaglandin D2(1-)
  LPAR1,2,3,5:LPA = complex of LPA, LPAR1,2,3,5
  LPA = 1-octadec-9-enoylglycero-3-phosphate
  LPAR1,2,3,5 = any of LPAR1, LPAR2, LPAR3, LPAR5
  Melatonin receptors:melatonin = complex of MLT, Melatonin receptors
  MLT = melatonin
  Melatonin receptors = any of MTNR1A, MTNR1B
  NPY peptides:NPY receptors = complex of NPY receptor ligands, Neuropeptide Y receptors
  NPY receptor ligands = any of NPY, PPY(30-65), PYY(29-64)
  Neuropeptide Y receptors = any of NPY1R, NPY2R, PPYR1 (NPY4R), NPY5R
  OXER1:5-oxoETE = complex of OXER1, 5-oxoETE
  PTGER3:PGE2 = complex of PTGER3, PGE2
  PGE2 = prostaglandin E2(1-)
  S1PR2-5:S1P = complex of C18-S1P, S1PR2-5
  C18-S1P = sphingosine 1-phosphate(1-)
  S1PR2-5 = any of S1PR2, S1PR3, S1PR4, S1PR5
  FPR2:FPR2 ligands = complex of FPR2, FPR2 ligands
  FPR2 ligands = any of LXA4, ANXA1, CCL23-2, MT-RNR2, APP(672-713), SAA1(19-122)
  LXA4 = lipoxin A4(1-)
  FPR1:FMLP = complex of FPR1, FMLP
  FMLP = N-formyl-L-methionyl-L-leucyl-L-phenylalanine
  FPR3:FPR3 ligands = complex of FPR3, FPR3 ligands
  FPR3 ligands = any of ANXA1, MT-RNR2, HEBP1
  RXFP3:Relaxin-3 = complex of Relaxin-3, RXFP3
  Relaxin-3 = complex of RLN3(26-52), RLN3(119-142)
  RXFP4:RXFP4 ligands = complex of RXFP4, RXFP4 ligands
  RXFP4 ligands = any of Insulin-like peptide 5, Relaxin-3
  Insulin-like peptide 5 = complex of INSL5(115-135), INSL5(23-46)
  GPR18:NAGLY = complex of GPR18, NAGLY
  NAGLY = N-arachidonoylglycine
  MCHR1,MCHR2:PMCH(147-165) = complex of MCHR1,MCHR2, PMCH(147-165)
  MCHR1,MCHR2 = any of MCHR1, MCHR2
  NMUR2:NMS = complex of NMUR2, NMS
  NMUR1,NMUR2:NMU = complex of NMUR1,NMUR2, NMU
  NMUR1,NMUR2 = any of NMUR1, NMUR2
  Group II and III metabotropic gutamate receptors:Glu = complex of GRM2,GRM3,GRM4,GRM6,GRM7,GRM8, L-Glu
  GRM2,GRM3,GRM4,GRM6,GRM7,GRM8 = any of GRM2, GRM3, GRM4, GRM6, GRM7, GRM8
  L-Glu = L-glutamate(1-)
  TAS2Rs:Bitter-tasting compounds = complex of TAS2Rs, Bitter-tasting compounds
  TAS2Rs = any of TAS2R1, TAS2R10, TAS2R13, TAS2R14, TAS2R16, TAS2R19, TAS2R20, TAS2R3, TAS2R30, TAS2R31, TAS2R38, TAS2R39, TAS2R4, TAS2R40, TAS2R41, TAS2R42, TAS2R43, TAS2R45, TAS2R46, TAS2R5, TAS2R50, TAS2R60, TAS2R7, TAS2R8, TAS2R9
  Bitter-tasting compounds = any of Absynthin, Aloin, AITC, Amarogentin, Amygdalin, Andrographolide, Arborescin, Arbutin, Arglabin, Aristolochic acid, Artemorin, Brucine, Camphor, Caffeine, Cascarillin, Chloramphenicol, Cnicin, Colchicine, coumarin, Crispolide, Cucurbitacin B, Cucurbitacin E, Erythromycin, Ethylpyrazine, Falcarindiol, Grosshemin, Helicin, cis-isohumulone, Limonin, Noscapine, Papaverine, Parthenolide, Picrotoxinin, Phenethyl isothiocyanate, Quassin, Quinine, Salicin, Sinigrin, Strychnine, Tatridin B, Thiamine, Alpha-thujone, Yohimbine
  Absynthin = absinthin
  AITC = allyl isothiocyanate
  Arbutin = hydroquinone O-beta-D-glucopyranoside
  Aristolochic acid = aristolochic acid A
  Thiamine = vitamin B1
  SUCNR1:SUCCA = complex of SUCNR1, SUCCA
  SUCCA = succinate(2-)
  OXGR1:2OG = complex of 2OG, OXGR1
  2OG = 2-oxoglutarate(2-)
  HCAR1:LACT = complex of LACT, HCAR1
  LACT = (S)-lactic acid
  HCAR2:HCAR2 ligands = complex of HCAR2 ligands, HCAR2
  HCAR2 ligands = any of 3-hydroxybutyric acid, NCA
  NCA = nicotinate
  HCAR3:HCAR3 ligands = complex of HCAR3 ligands, HCAR3
  HCAR3 ligands = any of 3-hydroxyoctanoic acid, NCA
  CX3CR1:CX3CL1 = complex of CX3CL1, CX3CR1
  CCL13:CCL2,CCR3 = complex of CCR2,CCR3, CCL13
  CCR2,CCR3 = any of CCR2, CCR3
  CCR8:CCL1 = complex of CCL1, CCR8
  CCL4,(CCL4L):CCR5,CCR1 = complex of CCL4, (CCL4L1), CCR5, CCR1
  CCL4, (CCL4L1) = any of CCL4(24-92), CCL4L1
  CCR5, CCR1 = any of CCR1, CCR5
  GPR183:7alpha,25-dihydroxycholesterol = complex of GPR183, 7a,25-OHC
  7a,25-OHC = 7alpha,25-dihydroxycholesterol
  GPR37:PSAP fragments = complex of GPR37, PSAP fragments
  PSAP fragments = any of PSAP(326-340), PSAP(?-?)
  GPR37L1:Prosaposin fragments = complex of GPR37L1, PSAP fragments
  GPR31:12(S)-HETE = complex of 12(S)-HETE, GPR31
  GABBR1:GABBR2:GABA = complex of GABBR1:GABBR2, GABA
  GABBR1:GABBR2 = complex of GABBR2, GABBR1
  GABA = gamma-aminobutyric acid zwitterion
  TAS1R1:TAS1R3:L-Glu = complex of L-Glu, TAS1R1:TAS1R3
  TAS1R1:TAS1R3 = complex of TAS1R1, TAS1R3
  TAS1R2:TAS1R3:Sweet taste compounds = complex of Sweet taste compounds, TAS1R2:TAS1R3
  Sweet taste compounds = any of D-Trp, Suc, aspartame, SACC, sodium cyclamate, Glc, Fru, Mal
  D-Trp = D-tryptophan
  Suc = sucrose
  aspartame = aspartame zwitterion
  SACC = saccharin
  sodium cyclamate = Cyclamate
  Glc = D-glucopyranose
  Fru = D-fructose
  Mal = maltose
  TAS1R2:TAS1R3 = complex of TAS1R2, TAS1R3
  Heterotrimeric G-protein Gi (inactive) = complex of G-protein alpha (i):GDP, G-protein beta-gamma complex
  G-protein alpha (i):GDP = complex of GDP, G alpha (i)
  G alpha (i) = any of GNAI3, GNAI1, GNAI2, GNAT3
  G-protein beta-gamma complex = complex of G-protein gamma subunit, GNB
  G-protein gamma subunit = any of GNG2, GNG3, GNG4, GNG5, GNG7, GNG8, GNGT2, GNG10, GNG11, GNG12, GNG13, GNGT1
  GNB = any of GNB1, GNB2, GNB3, GNB4, GNB5
  Ligand:GPCR complexes that activate Gi:Heterotrimeric G-protein Gi (inactive) = complex of Ligand:GPCR complexes that activate Gi, Heterotrimeric G-protein Gi (inactive)
Evidence (PubMed): 2834384, 10644457
Follows, from another pathway: P2RY12 binds ADP (in ADP signalling through P2Y purinoceptor 12); GABAB heterodimeric receptor binds GABA (in GABA B receptor activation); C3a receptor binds anaphylatoxin C3a (in Purinergic signaling in leishmaniasis infection); C5a receptor binds C5a anaphylatoxin (in Regulation of Complement cascade); AGT(25-32) binds to AGTR1 (in Peptide ligand-binding receptors); AGT(25-32) binds to AGTR2 (in Peptide ligand-binding receptors); Apelin receptor binds to apelin (in Peptide ligand-binding receptors); Bradykinin receptors B1 and B2 bind to bradykinin (in Peptide ligand-binding receptors); G protein-coupled estrogen receptor 1 binds estrogen non-classically (in Peptide ligand-binding receptors); GPCR neuropeptide receptor binds neuropeptides B and W (in Peptide ligand-binding receptors); Nociceptin receptor binds to nociceptin (in Peptide ligand-binding receptors); Opioid receptors bind opioid peptides (in Peptide ligand-binding receptors); Receptor CCR10 binds CCL27 and 28 ligands (in Chemokine receptors bind chemokines); Receptor CCR6 binds CCL20 ligand (in Chemokine receptors bind chemokines); Receptor CCR7 binds CCL19 and 21 ligands (in Chemokine receptors bind chemokines); Receptor CCR9 binds CCL25 ligand (in Chemokine receptors bind chemokines); CX3CR1 binds CX3CL1 (in Chemokine receptors bind chemokines); Receptor CXCR1 binds CXCL6 and CXCL8 ligands (in Chemokine receptors bind chemokines); Receptor CXCR2 binds ligands CXCL1 to 7 (in Chemokine receptors bind chemokines); Receptor CXCR3 binds ligands CXCL9 to 11 (in Chemokine receptors bind chemokines); Receptors CXCR4 and 7 bind CXCL12 ligand (in Chemokine receptors bind chemokines); CXCR5 binds CXCL13 (in Chemokine receptors bind chemokines); Receptor CXCR6 binds CXCL16 ligand (in Chemokine receptors bind chemokines); Receptors CCR1, 2 and 8 bind CCL16 ligand (in Chemokine receptors bind chemokines); Receptors CCR3, 4 and 5 bind CCL5 ligand (in Chemokine receptors bind chemokines); CCR8 binds CCL1 (in Chemokine receptors bind chemokines); CCR2, CCR3 bind CCL13 (in Chemokine receptors bind chemokines); Somatostatin receptors bind somatostatin and cortistatin (in Peptide ligand-binding receptors); FPR is a receptor for formyl peptides (in Formyl peptide receptors bind formyl peptides and many other ligands); FPR2 binds FPR2 ligands (in Formyl peptide receptors bind formyl peptides and many other ligands); FPRL2 receptor binds a wide range of ligands (in Formyl peptide receptors bind formyl peptides and many other ligands); Relaxin 3 receptor 1 binds relaxin 3 (in Relaxin receptors); Relaxin 3 receptor 2 binds relaxin 3 and INSL5 (in Relaxin receptors); Melanin-concentrating hormone receptors bind MCH (in Peptide ligand-binding receptors); Neuromedin-U receptors bind neuromedins U, S (in Peptide ligand-binding receptors); NMUR2 binds neuromedin-S (in Peptide ligand-binding receptors); GPR37 binds prosaptide (in Peptide ligand-binding receptors); GPR37L binds prosaposin (in Peptide ligand-binding receptors); CHRM2,4 bind acetylcholine (in Muscarinic acetylcholine receptors); D2D3,4 bind to DA (in Dopamine receptors); HRH4 binds Hist (in Histamine receptors); HTR1 and 5A receptors can bind serotonin (in Serotonin receptors); P2Y4 receptor can bind to UTP (in P2Y receptors); P2Y13 binds ADP (in P2Y receptors); P2Y14 receptor can bind to UDP-glucose (in P2Y receptors); A1 and A3 receptors bind adenosine (in Adenosine P1 receptors); HCAR2 binds HCAR2 ligands (in Class A/1 (Rhodopsin-like receptors)); HCAR1 binds LACT (in Hydroxycarboxylic acid-binding receptors); HCAR3 binds HCAR3 ligands (in Hydroxycarboxylic acid-binding receptors); Cannabinoid receptors can bind cannabinoids (in Class A/1 (Rhodopsin-like receptors)); GPR31 is a receptor for 12(S)-HETE (in Free fatty acid receptors); N-arachidonyl glycine receptor GPR18 binds N-arachidonyl glycine (in Class A/1 (Rhodopsin-like receptors)); OXGR1 binds 2OG (in Class A/1 (Rhodopsin-like receptors)); SUCNR1 binds SUCCA (in Class A/1 (Rhodopsin-like receptors)); GPR183 binds 7alpha,25-dihydroxycholesterol (in Class A/1 (Rhodopsin-like receptors)); CASR binds Ca2+ (in Class C/3 (Metabotropic glutamate/pheromone receptors)); T1R1/T1R3 dimer is the umami taste receptor (in Class C/3 (Metabotropic glutamate/pheromone receptors)); T1R2/T1R3 dimer is a sweet taste receptor (in Class C/3 (Metabotropic glutamate/pheromone receptors)); T2Rs bind bitter-tasting compounds (in Class C/3 (Metabotropic glutamate/pheromone receptors))
Leads to: step 2

Step 2. Liganded Gi-activating GPCR acts as a GEF for Gi
Equation: GTP [cytosol] + Ligand:GPCR complexes that activate Gi:Heterotrimeric G-protein Gi (inactive) [plasma membrane] → GDP [cytosol] + Ligand:GPCR complexes that activate Gi:Heterotrimeric G-protein Gi (active) [plasma membrane]
Catalysed by: Ligand:GPCR complexes that activate Gi:Heterotrimeric G-protein Gi (inactive) [plasma membrane], guanyl-nucleotide exchange factor activity
Inhibitors (-): GPSM1, GPSM3,(GPSM2, PCP2) [cytosol]
The liganded receptor undergoes a conformational change, generating a signal that is propagated in a manner that is not completely understood to the G-protein. This stimulates the exchange of GDP for GTP in the G-protein alpha subunit, activating the G-protein.
This event is negatively regulated by some Activators of G protein signaling (AGS) proteins, a class of proteins identified in yeast functional screens for proteins able to activate G protein signaling in the absence of a G protein–coupled receptor (GPCR) (Cismowski et al. 1999, Takesono et al. 1999). AGS proteins contain G protein regulatory (GPR) motifs (also referred to as the GoLoco motif) that bind and stabilize the Galpha subunit in its GDP-bound conformation (Mochizuki et al. 1996, Peterson et al. 2000, Cao et al. 2004, Blumer & Lanier 2014). Some RGS proteins similarly bind to Galpha preventing the exchange of GDP for GTP (Soundararajan et al. 2008).
Where:
  Ligand:GPCR complexes that activate Gi:Heterotrimeric G-protein Gi (active) = complex of Heterotrimeric G-protein Gi (active), Ligand:GPCR complexes that activate Gi
  Heterotrimeric G-protein Gi (active) = complex of G alpha (i): GTP, G-protein beta-gamma complex
  G alpha (i): GTP = complex of GTP, G alpha (i)
  GPSM1, GPSM3,(GPSM2, PCP2) = any of GPSM1, GPSM3, GPSM2, PCP2
Evidence (PubMed): 2834384, 12860983, 2748346, 15096500, 10969064, 10559191, 8015379, 11024022, 2534964, 3113327, 3086311, 24302560, 18434541, 9032437, 10471929, 8973305
Leads to: step 3
Leads on, in another pathway, to: LARG activation by G alpha 12/13 (in G alpha (12/13) signalling events); G alpha (z) inhibits adenylate cyclase (in G alpha (z) signalling events); G alpha (12/13) auto-inactivates by hydrolysing GTP to GDP (in G alpha (12/13) signalling events); G alpha (z) auto-inactivates by hydrolysing GTP to GDP (in G alpha (z) signalling events); G alpha (13) activates Rho guanine nucleotide exchange factor 1 (p115-RhoGEF) (in G alpha (12/13) signalling events)

Step 3. The Ligand:GPCR:Gi complex dissociates
Equation: Ligand:GPCR complexes that activate Gi:Heterotrimeric G-protein Gi (active) → Ligand:GPCR complexes that activate Gi + G alpha (i): GTP + G-protein beta-gamma complex
Takes place in: plasma membrane
The classical view of G-protein signalling is that the G-protein alpha subunit dissociates from the beta:gamma dimer. Activated G alpha (i) and the beta:gamma dimer then participate in separate signaling cascades. Although G protein dissociation has been contested (e.g. Bassi et al. 1996), recent in vivo experiments have demonstrated that dissociation does occur, though possibly not to completion (Lambert 2008).
Evidence (PubMed): 8736705, 18577758
Leads to: step 4, step 10, step 12, step 7
Leads on, in another pathway, to: PAK1:ARHGEF6 complex binds G-protein beta-gamma complex (in G beta:gamma signalling through CDC42); G beta-gamma complex and PIP3 recruit BTK to membrane (in G beta:gamma signalling through BTK); Gbeta:gamma activation of PLC beta (in G beta:gamma signalling through PLC beta); Gbeta:gamma recruits PI3K gamma (in G beta:gamma signalling through PI3Kgamma)

Step 4. Active G alpha (i)–i1/i2/i3 binds RGS proteins
Equation: RGS1,3,4,5,6,7,8,9,10,11,12,13,14,16,17,18,19,20,21 + G alpha (i): GTP → G alpha (i):GTP:RGS
Takes place in: plasma membrane
G Protein Coupled Receptors (GPCR) sense extracellular signals and activate different Guanine nucleotide binding proteins (G proteins). Upon activation, GPCRs can replace the GDP with GTP in the alpha subunit of G proteins. GTP binding modifies the conformation of G alpha proteins and activates them. The Regulator of G protein Signalling (RGS) proteins are GTPase Accelerating Proteins (GAPs) that can inhibit the G alpha subunit activity via their GAP activity. There are at least 25 different types of RGS proteins known. Several of these RGS proteins (1, 3, 4, 5, 6, 7, 8, 9, 10, 11, 12, 13, 14, 16, 17, 18, 19, 20, 21) can bind and stabilize the transition state for GTP hydrolysis of Guanine nucleotide binding protein G(i) subunit alpha (GNAI). Subsequently, this leads to GTP hydrolysis and inactivation of GNAI and terminating downstream signalling (Neubig & Siderovski DP 2002, Kach et al. 2012). The primary function of GNAI is the inhibition of adenylate cyclase.
Where:
  RGS1,3,4,5,6,7,8,9,10,11,12,13,14,16,17,18,19,20,21 = any of RGS10, RGS11, RGS12, RGS14, RGS20, RGS6, RGS7, RGS8, RGS9, RGS1, RGS13, RGS16, RGS17, RGS18, RGS19, RGS21, RGS3, RGS4, RGS5
  G alpha (i):GTP:RGS = complex of RGS1,3,4,5,6,7,8,9,10,11,12,13,14,16,17,18,19,20,21, G alpha (i): GTP
Evidence (PubMed): 12120503, 18434541
Leads to: step 5

Step 5. G alpha (i)–i1/i2/i3 in G (i):RGS complex is inactivated
Equation: G alpha (i):GTP:RGS [plasma membrane] → Pi [cytosol] + G alpha (i):GDP:RGS [plasma membrane]
Catalysed by: G alpha (i):GTP:RGS [plasma membrane], GTPase activity (active unit: RGS1,3,4,5,6,7,8,9,10,11,12,13,14,16,17,18,19,20,21) (EC 3.6.5.-)
G Protein Coupled Receptors (GPCR) sense extracellular signals and activate different Guanine nucleotide binding proteins (G proteins). Upon activation, GPCRs can replace the GDP with GTP in the alpha subunit of G proteins. GTP binding modifies the conformation of G alpha proteins and activates them. The Regulator of G protein Signalling (RGS) are GTPase Accelerating Proteins (GAPs) that can directly inhibit the G alpha subunit activity. There are at least 25 different types of RGS proteins known. Several of these RGS proteins (1, 3, 4, 5, 6, 7, 8, 9, 10, 11, 12, 13, 14, 16, 17, 18, 19, 20, 21) can bind and stabilize the transition state of Guanine nucleotide binding protein G(i) subunit alpha (GNAI). Following this, the RGS domain of the proteins exert GAP activity on GNAI and allosterically modulate residues within G-alpha subunit to accelerate the intrinsic GTPase activity that hydrolyses GTP to GDP. This inactivates GNAI and terminates downstream signalling (Neubig & Siderovski 2002, Kach et al. 2012).
Where:
  G alpha (i):GDP:RGS = complex of RGS1,3,4,5,6,7,8,9,10,11,12,13,14,16,17,18,19,20,21, GDP, G alpha (i)
Evidence (PubMed): 12120503, 18434541
Leads to: step 6

Step 6. G alpha (i):RGS dissociates to inactive G alpha (i)–i1/i2/i3
Equation: G alpha (i):GDP:RGS → RGS1,3,4,5,6,7,8,9,10,11,12,13,14,16,17,18,19,20,21 + G-protein alpha (i):GDP
Takes place in: plasma membrane
G Protein Coupled Receptors (GPCR) sense extracellular signals and activate different Guanine nucleotide binding proteins (G proteins). Upon activation, GPCRs can replace the GDP with GTP in the alpha subunit of G proteins. GTP binding modifies the conformation of G alpha proteins and activates them. The Regulator of G protein Signalling (RGS) are GTPase Accelerating Proteins (GAPs) that can directly inhibit the G alpha subunit activity. There are at least 25 different types of RGS proteins known. Several of these RGS proteins (1, 3, 4, 5, 6, 7, 8, 9, 10, 11, 12, 13, 14, 16, 17, 18, 19, 20, 21) can bind and stabilize the transition state of Guanine nucleotide binding protein G(i) subunit alpha (GNAI). Subsequently, RGS proteins in the complex facilitate the hydrolyses of GNAI:GTP to GNAI:GDP. Following this, the complex dissociates releasing inactive GNAI (Neubig & Siderovski 2002, Kach et al. 2012).
Evidence (PubMed): 12120503, 18434541

Step 7. G alpha (i):GTP binds SRC
Equation: SRC [cytosol] + G alpha (i): GTP [plasma membrane] → G alpha (i):GTP:SRC-1 [plasma membrane]
G-Protein Coupled Receptors (GPCR) sense extracellular signals and activate different Guanine nucleotide binding proteins. Upon activation, the Guanine nucleotide-binding protein G(i) subunit alpha (GNAI) can bind directly to proto-oncogene tyrosine-protein kinase Src (SRC) in vitro and in vivo. This binding results in autophosphorylation of SRC and subsequently its activation. Physiologically, the SRC family have implications in cell growth and cancer.
Where:
  G alpha (i):GTP:SRC-1 = complex of SRC, G alpha (i): GTP
Evidence (PubMed): 11007482
Leads to: step 8

Step 8. G protein alpha (i)-SRC complex catalyzes SRC to p-Y419-SRC
Equation: G alpha (i):GTP:SRC-1 [plasma membrane] + ATP [cytosol] → ADP [cytosol] + G protein alpha (i):GTP:p-Y419-SRC [plasma membrane]
Catalysed by: G alpha (i):GTP:SRC-1 [plasma membrane], protein tyrosine kinase activity (active unit: G alpha (i): GTP) (EC 2.7.10.2)
G-Protein Coupled Receptors sense extracellular signals and activate different Guanine nucleotide binding proteins. Upon activation, the alpha subunit of the G protein (GNAI) can directly bind to SRC. In the presence of active GNAI, SRC can autophosphorylate the 419-tyrosine residue, which leads to the subsequent activation of SRC. Physiologically, the SRC family have implications in cell growth and cancer.
Where:
  G protein alpha (i):GTP:p-Y419-SRC = complex of p-Y419-SRC(1-536) {O4'-phospho-L-tyrosine at 417}, G alpha (i): GTP
Evidence (PubMed): 11007482
Leads to: step 9

Step 9. G protein alpha (i)-SRC complex dissociates to G protein alpha (i) and Active SRC
Equation: G protein alpha (i):GTP:p-Y419-SRC [plasma membrane] → p-Y419-SRC(1-536) {O4'-phospho-L-tyrosine at 417} [cytosol] + G alpha (i): GTP [plasma membrane]
G-Protein Coupled Receptors sense extracellular signals and activate different Guanine nucleotide binding proteins. Upon activation, the Guanine nucleotide-binding protein G(i) subunit alpha (GNAI) can directly bind to proto-oncogene tyrosine-protein kinase Src (SRC). When bound to active GNAI, SRC can autophosphorylate the 416-tyrosine residue. Upon autophosphorylation, SRC dissociates from GNAI and is subsequently activated. GNAI increases SRC enzymatic activity by decreasing Km and not affecting Vm. Physiologically, the SRC family have implications in cell growth and cancer.
Evidence (PubMed): 11007482

Step 10. G alpha (i) auto-inactivates by hydrolysing GTP to GDP
Equation: G alpha (i): GTP [plasma membrane] → Pi [cytosol] + G-protein alpha (i):GDP [plasma membrane]
Catalysed by: G alpha (i): GTP [plasma membrane], GTPase activity (EC 3.6.5.-)
Activators (+): RGS proteins active for G alpha (i) [plasma membrane]
When a ligand activates a G protein-coupled receptor, it induces a conformational change in the receptor (a change in shape) that allows the receptor to function as a guanine nucleotide exchange factor (GEF), stimulating the exchange of GDP for GTP on the G alpha subunit. In the traditional view of heterotrimeric protein activation, this exchange triggers the dissociation of the now active G alpha subunit from the beta:gamma dimer, initiating downstream signalling events. The G alpha subunit has intrinsic GTPase activity and will eventually hydrolyze the attached GTP to GDP, allowing reassociation with G beta:gamma. Additional GTPase-activating proteins (GAPs) stimulate the GTPase activity of G alpha, leading to more rapid termination of the transduced signal. In some cases the downstream effector may have GAP activity, helping to deactivate the pathway. This is the case for phospholipase C beta, which possesses GAP activity within its C-terminal region (Kleuss et al. 1994).
Where:
  RGS proteins active for G alpha (i) = any of RGS19, RGS4, RGS20, RGS6, RGS7, RGS1, RGS14, RGS10, RGS18, RGS16, RGS12, RGS8, RGS9, RGS11, RGS21, RGS13, RGS5, RGS22, RGSL1
Evidence (PubMed): 7937899
Follows, from another pathway: Dissociation of the P2Y purinoceptor 12:Gi complex (in ADP signalling through P2Y purinoceptor 12)
Leads to: step 11

Step 11. Inactive G alpha (i) reassociates with G beta:gamma
Equation: G-protein alpha (i):GDP + G-protein beta-gamma complex → Heterotrimeric G-protein Gi (inactive)
Takes place in: plasma membrane
The classical model of G-protein signaling suggests that the G-protein dissociates upon GPCR activation. The active G alpha (i) subunit then participates in signaling, until its intrinsic GTPase activity degrades the bound GTP to GDP. The inactive G alpha (i):GDP complex has much higher affinity for the G beta:gamma complex and consequently reassociates.
Evidence (PubMed): 16923326, 15951850
Follows, from another pathway: PDCL promotes formation of G-beta:G-gamma heterodimers (in Cooperation of PDCL (PhLP1) and TRiC/CCT in G-protein beta folding)

Step 12. G alpha (i) inhibits adenylate cyclase
Equation: Adenylate cyclase (Mg2+ cofactor) + G alpha (i): GTP → G-protein alpha (i):GTP:Adenylate cyclase
Takes place in: plasma membrane
G-proteins in the Gi class inhibit adenylate cyclase activity, decreasing the production of cAMP from ATP, which has many consequences but classically results in decreased activity of Protein Kinase A (PKA). cAMP also activates the cyclic nucleotide-gated ion channels, a process that is particularly important in olfactory cells.
Where:
  Adenylate cyclase (Mg2+ cofactor) = complex of 2 Mg2+, Adenylate cyclase
  Adenylate cyclase = any of ADCY2, ADCY3, ADCY4, ADCY6, ADCY7, ADCY9, ADCY1, ADCY5, ADCY8
  G-protein alpha (i):GTP:Adenylate cyclase = complex of Adenylate cyclase (Mg2+ cofactor), G alpha (i): GTP
Evidence (PubMed): 8119955, 8327893, 12058044
Follows, from another pathway: Dissociation of the P2Y purinoceptor 12:Gi complex (in ADP signalling through P2Y purinoceptor 12)
Leads on, in another pathway, to: G alpha-olf:GTP binds to Gi alpha1:GTP:adenylate cyclase complex (in Adenylate cyclase inhibitory pathway)

Step 13. Adenylate cyclase converts ATP to 3',5'-cyclic AMP (cAMP) and pyrophosphate
Equation: ATP → cAMP + PPi
Takes place in: cytosol
Catalysed by: Gs-activated adenylate cyclase [plasma membrane], adenylate cyclase activity (EC 4.6.1.1)
Inhibitors (-): G-protein alpha (z):GTP:Adenylate cyclase [plasma membrane] | G-protein alpha (i):GTP:Adenylate cyclase [plasma membrane]
The activation of adenylyl (adenylate) cyclase (AC) results in the production of adenosine-3',5'-monophosphate i.e. cyclic AMP. Humans have 9 genes encoding membrane-associated AC and one encoding a soluble AC. Two of the classes of heterotrimeric G-proteins are named according to their effect on AC; G(s) stimulates all membrane-bound ACs (the s in G(s) denotes AC stimulatory); the G(i) class inhibits some AC isoforms, particularly 5 and 6. Beta-gamma subunits of heterotrimeric G-proteins can also regulate AC. Ca2+/Calmodulin activates some AC isoforms (1, 8 and 3) but is inhibitory to others (5 and 6).
Where:
  cAMP = 3',5'-cyclic AMP(1-)
  Gs-activated adenylate cyclase = complex of Gs:GTP, Adenylate cyclase (Mg2+ cofactor)
  Gs:GTP = complex of GTP, GNAS
  GNAS = any of GNAS2, GNAS1
  G-protein alpha (z):GTP:Adenylate cyclase = complex of Adenylate cyclase (Mg2+ cofactor), G-protein alpha (z):GTP
  G-protein alpha (z):GTP = complex of GTP, GNAZ
Evidence (PubMed): 13549488, 14993377
Follows, from another pathway: G alpha (s) activates adenylate cyclase (in Vasopressin regulates renal water homeostasis via Aquaporins); G alpha (z) inhibits adenylate cyclase (in G alpha (z) signalling events)
Leads on, in another pathway, to: PDE3B hydrolyses cAMP to AMP (in G alpha (s) signalling events); PDE3A hydrolyses cAMP to AMP (in G alpha (s) signalling events); cAMP degradation by Phosphodiesterases (in G alpha (s) signalling events); cAMP binds PKA tetramer (in CREB1 phosphorylation through the activation of Adenylate Cyclase); PDE4A hydrolyses cAMP to AMP (in G alpha (s) signalling events)

Step 14. Opsins binds G alpha-t
Equation: G-alpha(t)-GDP:G-beta-gamma [plasma membrane] + Opsins:photon [photoreceptor disc membrane] → G-alpha(t):GDP:G-beta-gamma:Opsins [plasma membrane]
Catalysed by: Opsins:photon [photoreceptor disc membrane], guanyl-nucleotide exchange factor activity
Transducin (Gt) is a heterotrimeric G protein encoded by GNAT genes and is naturally expressed in vertebrate retina rods and cones. There are two types, alpha-1 chain (expressed in rods by GNAT1) (Lerea CL et al, 1989) and alpha-2 chain (expressed in cones by GNAT2) (Morris TA and Fong SL, 1993). Photon activated-opsins can bind to G(t) alpha subunits and stimulate them. Activation of the G(t) alpha subunit results in the "vertebrate phototransduction cascade" (Chen CK, 2005). Cyclic GMP Phosphodiesterase is activated which lowers cGMP levels (an intracellular second messenger molecule). Lower cGMP levels can then lead to the closure of cGMP-regulated Na+ and Ca2+ ion channels and a hyperpolarized membrane potential.
Where:
  G-alpha(t)-GDP:G-beta-gamma = complex of G-protein beta-gamma complex, G-alpha(t)-GDP
  G-alpha(t)-GDP = complex of G-protein alpha (t) subunit, GDP
  G-protein alpha (t) subunit = any of GNAT1(2-350), GNAT2
  Opsins:photon = complex of Light-sensing opsins, Photon
  Light-sensing opsins = any of RHO, OPN1LW, OPN1MW, OPN1SW, OPN3, OPN5, RGR, RRH
  G-alpha(t):GDP:G-beta-gamma:Opsins = complex of G-alpha(t)-GDP:G-beta-gamma, Opsins:photon
Evidence (PubMed): 16634148, 2534964, 8406495
Follows, from another pathway: Light stimulates opsin receptors (in Opsins)
Leads to: step 15

Step 15. Opsins act as GEFs for G alpha-t
Equation: GTP [cytosol] + G-alpha(t):GDP:G-beta-gamma:Opsins [plasma membrane] → GDP [cytosol] + G-alpha(t):GTP:G-beta-gamma:Opsins [plasma membrane]
Catalysed by: Opsins:photon [photoreceptor disc membrane], guanyl-nucleotide exchange factor activity
Transducin (Gt) is a heterotrimeric G protein encoded by GNAT genes and is naturally expressed in vertebrate retina rods and cones. There are two types, alpha-1 chain (expressed in rods by GNAT1) (Lerea CL et al, 1989) and alpha-2 chain (expressed in cones by GNAT2) (Morris TA and Fong SL, 1993). Stimulated opsins can act as GEFs for G (t) alpha subunits by replacing GDP with GTP. Consequently, the G (t) alpha subunit is activated and results in the "vertebrate phototransduction cascade" (Chen CK, 2005). Cyclic GMP Phosphodiesterase is activated which lowers cGMP levels (an intracellular second messenger molecule). Lower cGMP levels can then lead to the closure of cGMP-regulated Na+ and Ca2+ ion channels and a hyperpolarized membrane potential.
Where:
  G-alpha(t):GTP:G-beta-gamma:Opsins = complex of Opsins:photon, G-alpha(t)-GTP:G-beta-gamma
  G-alpha(t)-GTP:G-beta-gamma = complex of G-alpha(t)-GTP, G-protein beta-gamma complex
  G-alpha(t)-GTP = complex of G-protein alpha (t) subunit, GTP
Evidence (PubMed): 16634148, 2534964, 8406495
Leads to: step 16

Step 16. G-alpha(t):G-beta-gamma:Opsins complex dissociates to active G-alpha(t)
Equation: G-alpha(t):GTP:G-beta-gamma:Opsins [plasma membrane] → G-alpha(t)-GTP [plasma membrane] + Opsins:photon [photoreceptor disc membrane] + G-protein beta-gamma complex [plasma membrane]
Catalysed by: Opsins:photon [photoreceptor disc membrane], guanyl-nucleotide exchange factor activity
Transducin (Gt) is a heterotrimeric G protein encoded by GNAT genes and is naturally expressed in vertebrate retina rods and cones. There are two types, alpha-1 chain (expressed in rods by GNAT1) (Lerea CL et al, 1989) and alpha-2 chain (expressed in cones by GNAT2) (Morris TA and Fong SL, 1993). Stimulated opsins can bind to and act as GEFs for G (t) alpha subunits thereby replacing the GDP with GTP. Subsequently, activated G (t) alpha proteins dissociate from the complex. Activation of the G (t) alpha subunit results in the "vertebrate phototransduction cascade" (Chen CK, 2005). Cyclic GMP Phosphodiesterase is activated which lowers cGMP levels (an intracellular second messenger molecule). Lower cGMP levels can then lead to the closure of cGMP-regulated Na+ and Ca2+ ion channels and a hyperpolarized membrane potential.
Evidence (PubMed): 16634148, 2534964, 8406495

Participating genes (sub-pathways included) (316): ACKR3, ADCY1, ADCY2, ADCY3, ADCY4, ADCY5, ADCY6, ADCY7, ADCY8, ADCY9, ADORA1, ADORA3, ADRA2A, ADRA2B, ADRA2C, AGT, AGTR2, AHCYL1, ANXA1, APLN, APLNR, APP, BDKRB1, BDKRB2, C3, C3AR1, C5, C5AR1, CALM1, CAMK2A, CAMK2B, CAMK2D, CAMK2G, CAMK4, CAMKK1, CAMKK2, CASR, CCL1, CCL13, CCL16, CCL19, CCL20, CCL21, CCL23, CCL25, CCL27, CCL28, CCL4, CCL4L1, CCL5, CCR1, CCR10, CCR2, CCR3, CCR4, CCR5, CCR6, CCR7, CCR8, CCR9, CDK5, CHRM2, CHRM4, CNR1, CNR2, CORT, CREB1, CX3CL1, CX3CR1, CXCL1, CXCL10, CXCL11, CXCL12, CXCL13, CXCL16, CXCL2, CXCL3, CXCL5, CXCL6, CXCL8, CXCL9, CXCR1, CXCR2, CXCR3, CXCR4, CXCR5, CXCR6, DRD3, DRD4, FPR1, FPR2, FPR3, GABBR1, GABBR2, GAL, GALR1, GALR2, GALR3, GNA11, GNA14, GNA15, GNAI1, GNAI2, GNAI3, GNAL, GNAQ, GNAS, GNAT1, GNAT2, GNAT3, GNAZ, GNB1, GNB2, GNB3, GNB4, GNB5, GNG10, GNG11, GNG12, GNG13, GNG2, GNG3, GNG4, GNG5, GNG7, GNG8, GNGT1, GNGT2, GPER1, GPR17, GPR18, GPR183, GPR31, GPR37, GPR37L1, GPR55, GPSM1, GPSM2, GPSM3, GRK2, GRM2, GRM3, GRM4, GRM6, GRM7, GRM8, HCAR1, HCAR2, HCAR3, HEBP1, HRH4, HTR1B, HTR1D, HTR1E, HTR1F, HTR5A, INSL5, ITPR1, ITPR2, ITPR3, KNG1, KPNA2, LPAR1, LPAR2, LPAR3, LPAR5, MAPK1, MCHR1, MCHR2, MTNR1A, MTNR1B, NBEA, NMS, NMU, NMUR1, NMUR2, NPB, NPBWR1, NPBWR2, NPW, NPY, NPY1R, NPY2R, NPY4R, NPY5R, OPN1LW, OPN1MW, OPN1SW, OPN3, OPN5, OPRD1, OPRK1, OPRL1, OPRM1, OXER1, OXGR1, P2RY12, P2RY13, P2RY14, P2RY4, PCP2, PDE1A, PDE1B, PDE1C, PDE4A, PDE4B, PDE4C, PDE4D, PDYN, PENK, PF4, PLA2G4A, PLCB1, PLCB2, PLCB3, PLCB4, PMCH, PNOC, POMC, PPBP, PPP1CA, PPP1R1B, PPP2CA, PPP2CB, PPP2R1A, PPP2R1B, PPP2R5D, PPP3CA, PPP3CB, PPP3CC, PPP3R1, PPY, PRKACA, PRKACB, PRKACG, PRKAR1A, PRKAR1B, PRKAR2A, PRKAR2B, PRKCA, PRKCD, PRKCG, PRKX, PSAP, PTGDR2, PTGER3, PYY, RGR, RGS1, RGS10, RGS11, RGS12, RGS13, RGS14, RGS16, RGS17, RGS18, RGS19, RGS20, RGS21, RGS22, RGS3, RGS4, RGS5, RGS6, RGS7, RGS8, RGS9, RGSL1, RHO, RLN3, RNR2, RRH, RXFP3, RXFP4, S1PR2, S1PR3, S1PR4, S1PR5, SAA1, SRC, SST, SSTR1, SSTR2, SSTR3, SSTR4, SSTR5, SUCNR1, TAS1R1, TAS1R2, TAS1R3, TAS2R1, TAS2R10, TAS2R13, TAS2R14, TAS2R16, TAS2R19, TAS2R20, TAS2R3, TAS2R30, TAS2R31, TAS2R38, TAS2R39, TAS2R4, TAS2R40, TAS2R41, TAS2R42, TAS2R43, TAS2R45, TAS2R46, TAS2R5, TAS2R50, TAS2R60, TAS2R7, TAS2R8, TAS2R9